One subsystem of Human-GEM, a genome-scale metabolic model of Homo sapiens: 10 reactions and 4 genes.

1. superoxide:superoxide oxidoreductase, EC 1.15.1.1
   2 H+ + 2 O2- -> H2O2 + O2  (cytosol)
   Genes: SOD3 or SOD2 or SOD1
   Evidence: PMID 17603022, 6240978, 7876265

2. hydrogen-peroxide:hydrogen-peroxide oxidoreductase, EC 1.11.1.6
   2 H2O2 -> 2 H2O + O2  (cytosol)
   Genes: CAT
   Evidence: PMID 12054464, 1657986

3. hydrogen-peroxide:hydrogen-peroxide oxidoreductase, EC 1.11.1.6
   2 H2O2 -> 2 H2O + O2  (mitochondria)
   Genes: CAT
   Evidence: PMID 12054464, 1657986

4. bilirubin-glucuronoside:bilirubin-glucuronoside D-glucuronosyltransferase
   bilirubin + bilirubin-bisglucuronoside -> 2 bilirubin-monoglucuronoside  (endoplasmic reticulum)

5. hydroxide to hydroxyl radical conversion
   hydroxide <-> hydroxyl radical  (cytosol)

6. superoxide:superoxide oxidoreductase, EC 1.15.1.1
   2 H+ + 2 O2- -> H2O2 + O2  (extracellular)
   Genes: SOD3

7. superoxide:superoxide oxidoreductase, EC 1.15.1.1
   2 H+ + 2 O2- -> H2O2 + O2  (mitochondria)
   Genes: SOD2

8. superoxide:superoxide oxidoreductase, EC 1.15.1.1
   2 H+ + 2 O2- -> H2O2 + O2  (nucleus)
   Genes: SOD1

9. superoxide:superoxide oxidoreductase, EC 1.15.1.1
   2 H+ + 2 O2- -> H2O2 + O2  (peroxisome)
   Genes: SOD1

10. Catalase, EC 1.11.1.6
   2 H2O2 -> 2 H2O + O2  (endoplasmic reticulum)

Genes: SOD3, SOD2, SOD1, CAT

Subsystem: ROS detoxification